Organism: Homo sapiens
Type: enzyme
EC: 2.3.2.26
Location: Nucleus
General function: Involved in acid-amino acid ligase activity
Specific function: E3 ubiquitin-protein ligase which is a component of the N-end rule pathway. Recognizes and binds to proteins bearing specific amino-terminal residues that are destabilizing according to the N-end rule, leading to their ubiquitination and subsequent degradation. May be involved in maturation and/or transcriptional regulation of mRNA. May play a role in control of cell cycle progression. May have tumor suppressor function. Regulates DNA topoisomerase II binding protein (TopBP1) in the DNA damage response. Plays an essential role in extraembryonic development
Domains: HECT (PF00632), zf-UBR (PF02207), PABP (PF00658)

## Associated metabolites
Adenosine monophosphate; Pyrophosphate; Adenosine triphosphate; Phosphate

## Gene Ontology
Component: intracellular; cell part
Function: small conjugating protein ligase activity; rna binding; nucleic acid binding; ubiquitin-protein ligase activity; acid-amino acid ligase activity; ligase activity, forming carbon-nitrogen bonds; ion binding; ligase activity; zinc ion binding; transition metal ion binding; catalytic activity; binding; metal ion binding; cation binding
Process: metabolic process; macromolecule metabolic process; macromolecule modification; protein modification process

## References
PMID 15489334, PMID 15592455, PMID 18669648, PMID 19690332, PMID 18691976, PMID 19369195, PMID 17081983, PMID 18088087, PMID 17525332, PMID 12168954, PMID 18220336, PMID 16083285, PMID 19007248, PMID 10048485, PMID 16565220, PMID 10030672, PMID 11714696, PMID 11287654

Protein: E3 ubiquitin-protein ligase UBR5 (gene UBR5, UniProt O95071, HMDBP09286, locus 8q22); also called E3 ubiquitin-protein ligase, HECT domain-containing 1, Hyperplastic discs protein homolog, Progestin-induced protein, hHYD